Metabolic pathway of cytochrome b5 reductase
Recessive congenital methemoglobinemia type II: Hypoplastic basal ganglia in two siblings with a novel mutation of the cytochrome b5 reductase gene. Manal Nicolas-Jilwan. Neuroradiol J. 2019 Apr;32(2):143-147. PMC6410459, F3

The metabolic pathway of cytochrome b5 reductase. Cytochrome b5 reductase catalyzes reduction of cytochrome b5 through transfer of electrons from NADH. Cytochrome b5 in turn catalyzes reduction of methemoglobin into hemoglobin. NADH: Nicotinamide Adenine Dinucleotide, reduced form; NAD+: Nicotinamide Adenine Dinucleotide, oxidized form.
